Methyl nogalonate
KEGG compound C12415
Also called: Nogalonic acid methyl ester; NAME; Methyl [4,5-dihydroxy-9,10-dioxo-3-(3-oxobutanoyl)-9,10-dihydroanthracen-2-yl]acetate

Properties
Formula: C21H16O8
Exact mass: 396.0845
Mol weight: 396.35

Reactions
Nogalonate + S-Adenosyl-L-methionine <=> Methyl nogalonate + S-Adenosyl-L-homocysteine (R06675, EC 2.1.1.-)
Methyl nogalonate <=> Auraviketone (R06676, EC 5.5.1.23)
Methyl nogalonate <=> Dihydro-NAME (R06678)
Methyl nogalonate <=> Nogalaviketone (R09328, EC 5.5.1.26)

Pathways
Biosynthesis of type II polyketide products (map01057)
Metabolic pathways (map01100)
Biosynthesis of secondary metabolites (map01110)

Modules
Nogalavinone/aklavinone biosynthesis, deoxynogalonate/deoxyaklanonate => nogalavinone/aklavinone (M00781)

Cross-references
PubChem: 582805
NIKKAJI: J2.293.651D
